EC 1.14.13.200: tetracenomycin A2 monooxygenase-diooxygenase

Reaction catalysed:
- tetracenomycin A2 + 2 NADPH + 2 O2 + 2 H(+) = tetracenomycin C + 2 NADP(+) + H2O
Comments:
- Isolated from the bacterium Streptomyces glaucescens.
- The enzyme was also isolated from the bacterium Streptomyces olivaceus, where it acts on 8-demethyltetracenomycin A2 (tetracenomycin B2) as part of elloramycin biosynthesis.
- The reaction involves a monooxygenase reaction which is followed by a dioxygenase reaction giving a gem-diol and an epoxide.
- Water opens the epoxide giving two hydroxy groups.
- The gem-diol eliminates water to give a ketone which is then reduced to a hydroxy group.
Class: Oxidoreductases (EC 1.-.-.-) > Acting on paired donors, with incorporation or reduction of molecular oxygen. The oxygen incorporated need not be derived from O2 (EC 1.14.-.-) > With NADH or NADPH as one donor, and incorporation of one atom of oxygen (EC 1.14.13.-)
Rhea reactions: tetracenomycin A2 + 2 NADPH + 2 O2 + 2 H(+) = tetracenomycin C + 2 NADP(+) + H2O (RHEA:42820); tetracenomycin B2 + 2 NADPH + 2 O2 + 2 H(+) = 8-demethyltetracenomycin C + 2 NADP(+) + H2O (RHEA:76467)
Cofactors recorded on its proteins: FAD (2)
Pathways recorded on its proteins:
- Antibiotic biosynthesis (1)
- Antibiotic biosynthesis; tetracenomycin C biosynthesis (1)

Swiss-Prot proteins (2 in 2 organisms):
- Streptomyces glaucescens: tcmG (P39888)
- Streptomyces olivaceus: elmG (Q9L4Y1)
